Curated chemical-gene interactions, Comparative Toxicogenomics Database
Organism: Cricetulus griseus

The compound results in increased mutagenesis of gene:
- DHFR (PMID 8417332)

Compound: Ethylnitrosourea (MeSH D005038)
